MNXR168695: reaction in the MetaNetX namespace

Reaction: N-hexadecanoylethanolamine (MNXM107548) + H(+) (MNXM1) + 1,2-di-(9Z-octadecenoyl)-sn-glycero-3-phosphate (MNXM737147) = N-hexadecanoyl-1,2-di-(9Z-octadecenoyl)-sn-glycero-3-phosphoethanolamine (MNXM145608) + H2O (WATER)
Mass and charge balanced.
Compounds:
- N-hexadecanoylethanolamine (MNXM107548; chebi:71464), C18H37NO2, charge 0, SMILES CCCCCCCCCCCCCCCC(=O)NCCO
- H(+) (MNXM1; mnx:PROTON), H, charge 1, SMILES [H+]
- 1,2-di-(9Z-octadecenoyl)-sn-glycero-3-phosphate (MNXM737147; chebi:74546), C39H71O8P, charge -2, SMILES CCCCCCCC/C=C\CCCCCCCC(=O)OC[C@H](COP(=O)([O-])[O-])OC(=O)CCCCCCC/C=C\CCCCCCCC
- N-hexadecanoyl-1,2-di-(9Z-octadecenoyl)-sn-glycero-3-phosphoethanolamine (MNXM145608; chebi:78097), C57H107NO9P, charge -1, SMILES CCCCCCCC/C=C\CCCCCCCC(=O)OC[C@H](COP(=O)([O-])OCCNC(=O)CCCCCCCCCCCCCCC)OC(=O)CCCCCCC/C=C\CCCCCCCC
- H2O (WATER; mnx:WATER), H2O, charge 0, SMILES [H]O[H]

The same reaction in each source database:
- Rhea 45540: N-hexadecanoyl-1,2-di-(9Z-octadecenoyl)-sn-glycero-3-phosphoethanolamine + H2O = N-hexadecanoylethanolamine + 1,2-di-(9Z-octadecenoyl)-sn-glycero-3-phosphate + H(+)
